Reaction: CO2 (MNXM13) + pyruvate (MNXM23) = H(+) (MNXM1) + acetylenedicarboxylate (MNXM3207) + H2O (WATER)
Mass and charge balanced.

The same reaction in each source database:
- KEGG: Acetylenedicarboxylate + H2O <=> Pyruvate + CO2
- MetaCyc: acetylenedicarboxylate + H2O + H+ => pyruvate + CO2
- Rhea: acetylenedicarboxylate + H2O + H(+) = pyruvate + CO2
- ModelSEED: H2O + H+ + 2-Butynedioic acid = CO2 + Pyruvate

Names: acetylenedicarboxylate carboxy-lyase (pyruvate-forming); R00218; acetylenedicarboxylate carboxy-lyase; acetylenedicarboxylate decarboxylase; acetylenedicarboxylate hydrase; acetylenedicarboxylate hydratase
EC numbers: 4.1.1.78 (acetylenedicarboxylate decarboxylase)
Source identifiers: KEGG R00218, MetaCyc 4.1.1.78-RXN, Rhea 17733, ModelSEED rxn00163
MetaNetX MNXR106435
